Organism: Mus musculus

Ligands in cell-cell communication lists:
1. Il6 (Interleukin-6): listed by Baccin 2020, Cain 2020, CellTalkDB, ConnectomeDB2025, Ding 2016, NicheNet v1, OmniPath ligrecextra, Skelly 2018, Yuzwa 2016; inferred from the human pair; Interleukin; secreted ligand; curators' verdict: correct; PMID 31924653, 12829785, 14557255, 3136546
2. Cntf (Ciliary neurotrophic factor): listed by Baccin 2020, Cain 2020, ConnectomeDB2025, LIANA mouse consensus, NicheNet v1, OmniPath ligrecextra, Skelly 2018, Yuzwa 2016; inferred from the human pair; predicted; Cytokine; secreted ligand; curators' verdict: not expressed; PMID 12643274, 1281789
3. Adam17 (Disintegrin and metalloproteinase domain-containing protein 17): listed by ConnectomeDB2025, LIANA mouse consensus, NicheNet v1; inferred from the human pair; predicted; PMID 22575642
4. Adam10 (Disintegrin and metalloproteinase domain-containing protein 10): listed by CellTalkDB, LIANA mouse consensus; PMID 21454673
5. Fstl5 (Follistatin-related protein 5): listed by LIANA mouse consensus
6. Il11 (Interleukin-11): listed by LIANA mouse consensus
7. Il27 (Interleukin-27 subunit alpha): listed by NicheNet v1; predicted

Receptor: Il6ra
Protein name: Interleukin-6 receptor subunit alpha